ZNF219: pathway-derived functional interactions
Reactome functional interaction network. Organism: Homo sapiens.

- ZNF219 is acted on by [expression control] CTCF, HNF4A, HNF4G, JUND, SREBF1, SREBF2.